Interplay of Oxidative Stress and Necrosis-like Cell Death in Cardiac Ischemia/Reperfusion Injury: A Focus on Necroptosis
Interplay of Oxidative Stress and Necrosis-like Cell Death in Cardiac Ischemia/Reperfusion Injury: A Focus on Necroptosis. Adriana Adameova, et al. Biomedicines. 2022 Jan;10(1):127. PMC8773068, F1

Schematic picture of molecular events indicating necroptotic cell damage via its canonical and noncanonical pathways under the conditions of myocardial ischemia/reperfusion injury. Myocardial ischemia/reperfusion injury leads to the activation of RIP3 promoting phosphorylation and subsequent translocation of MLKL to the plasma membrane causing its rupture. This canonical signaling pathway of necroptosis can also be activated by ROS which at the same time can promote the activation of CaMKII with resultant mPTP opening. In addition to the plasma membrane damage, RIP3 can advance necroptotic cell death under conditions of I/R via mitochondria-associated pathways. Firstly, RIP3 can activate PGAM5 dephosphorylating Drp-1 which causes mitochondrial fission. Secondly, it activates the protein kinases, such as CaMKII and JNK promoting mPTP opening. The induction of mPTP opening is also supported by RIP3-mediated Ca2+ overload and activation of XO. As a result of such mPTP opening, further ROS are produced thereby indicating a viscous cycle promoting other molecular pro-necroptotic RIP3-linked, both canonical and noncanonical, events. (I/R—ischemia/reperfusion, ROS—reactive oxygen species, RIP3—receptor-interacting protein kinase 3, mPTP—mitochondrial permeability transition pore, MLKL—mixed lineage kinase domain-like pseudokinase, PGAM5—phosphoglycerate mutase 3, Drp-1—dynamin-related protein 1, JNK—c-Jun N-terminal kinase, BNIP3—Bcl2 interacting protein 3, ER—endoplasmic reticulum, XO—xanthin oxidase, CaMKII—Ca/calmodulin-dependent protein kinase II).
